SENP5: pathway-derived functional interactions
Reactome functional interaction network. Organism: Homo sapiens.

SENP5 acts on [catalysis] SUMO1, SUMO2, SUMO3.